BPMC
Homo sapiens, Comparative Toxicogenomics Database, MeSH C019276

BPMC binds to protein:
- THRB (PMID 28973306)
